Organism: Mus musculus
Source: miRTarBase
Content: experimentally tested microRNA to target interactions; genes are those of the organism named

Weak evidence from HITS-CLIP聽, PMID 24038734 (2):
Ndufa5, Phka1

microRNA: hsa-miR-4789-5p
